Bordbar2011_TissueSpecific-Hepatocyte_MetabolicNetwork (BioModels MODEL1111070001): Tryptophan metabolism
Organism: Homo sapiens
11 reactions and 15 genes.

1. glutaryl-CoA dehydrogenase, mitochondrial
   FAD + Glutaryl-CoA + H+ ⇌ trans-But-2-enoyl-CoA + CO2 + FADH2  (mitochondrion)
   Genes: NM_013976.2 or NM_000159.2

2. 3-hydroxyacyl-CoA dehydratase (3-hydroxybutanoyl-CoA)
   (S)-3-Hydroxybutyryl-CoA ⇌ trans-But-2-enoyl-CoA + H2O  (mitochondrion)
   Genes: (NM_000182.3 and NM_000183.1) or NM_004092.2

3. 3-hydroxyacyl-CoA dehydrogenase (acetoacetyl-CoA) mitochondrial, EC 1.1.1.35
   Acetoacetyl-CoA + H+ + NADH ⇌ (S)-3-Hydroxybutyryl-CoA + NAD+  (mitochondrion)
   Genes: NM_004493.2 or NM_001037811.2 or NM_005327.2 or (NM_000182.3 and NM_000183.1)

4. L-Tryptophan:oxygen 2,3-oxidoreductase (decyclizing), EC 1.13.11.11, 1.13.11.52
   O2 + L-Tryptophan → L-Formylkynurenine  (cytoplasm)
   Genes: NM_005651.1

5. N-Formyl-L-kynurenine amidohydrolase, EC 3.5.1.9
   L-Formylkynurenine + H2O → Formate + H+ + L-Kynurenine  (cytoplasm)
   Genes: NM_001010982.1

6. kynurenine 3-monooxygenase
   H+ + L-Kynurenine + NADPH + O2 ⇌ H2O + 3-Hydroxy-L-kynurenine + NADP+  (cytoplasm)
   Genes: NM_003679.2

7. kynureninase
   H2O + 3-Hydroxy-L-kynurenine → 3-Hydroxyanthranilate + L-Alanine + H+  (cytoplasm)
   Genes: NM_001032998.1 or NM_003937.2

8. 3-hydroxyanthranilate 3,4-dioxygenase
   3-Hydroxyanthranilate + O2 ⇌ 2-Amino-3-carboxymuconate semialdehyde  (cytoplasm)
   Genes: NM_012205.1

9. aminocarboxymuconate-semialdehyde decarboxylase
   2-Amino-3-carboxymuconate semialdehyde + H+ → 2-Aminomuconate semialdehyde + CO2  (cytoplasm)
   Genes: NM_138326.1

10. aminomuconate-semialdehyde dehydrogenase
   2-Aminomuconate semialdehyde + H2O + NAD+ → 2-Aminomuconate + 2 H+ + NADH  (cytoplasm)

11. 2-aminomuconate reductase, EC 1.5.1.-
   2-Aminomuconate + H+ + H2O + NADPH → 2-Oxoadipate + NADP+ + Ammonium  (cytoplasm)